Compound: L-Asparaginyl-protein
KEGG compound C21465
Also called: N-Terminal L-asparaginyl-[protein]

Reactions:
* L-Asparaginyl-protein + H2O <=> L-Aspartyl-protein + Ammonia (R11559, EC 3.5.1.121)
